# RNA polymerase sigma-54 factor
KEGG ortholog K03092
Symbol: rpoN

Pathways:
  Two-component system (map02020)
  Flagellar assembly (map02040)
  Biofilm formation - Vibrio cholerae (map05111)

Functional classification:
  KEGG Orthology (KO) > Brite Hierarchies > Protein families: genetic information processing > Transcription machinery
  Transcription machinery > Prokaryotic type > Bacterial type > RNA polymerase > Sigma factors

Genes in model organisms:
  Escherichia coli K-12 MG1655: rpoN
  Bacillus subtilis subsp. subtilis 168: sigL
  Pseudomonas aeruginosa PAO1: rpoN

Cross-references:
  COG: COG1508
  GO: 0016987

References:
  Potvin E et al. Sigma factors in Pseudomonas aeruginosa. FEMS Microbiol Rev 32:38-55 (2008) doi:10.1111/j.1574-6976.2007.00092.x
  Imaishi H et al. Physical map location of the rpoN gene of Escherichia coli. J Bacteriol 175:1550-1 (1993) PMID:8444818
